Automatic matches of the figure's words to Homo sapiens gene names (unchecked): CLN3

Caption: Central role of Pho85 in phosphate regulation of the PHO pathway. (a) When present in high levels, external phosphate is imported by the low-affinity phosphate carriers Pho87 and Pho90, which raises the intracellular phosphate level. This activates the Pho85 complex, which phosphorylates the transcriptional activator Pho4, causing its sequestration in the cytosol. As a result, the PHO genes, encoding, for example, the secreted phosphatases Pho3 and Pho5, are not expressed. Active Pho85 also phosphorylates cyclin Cln3, which aids in progression over start in G1 of the cell cycle. (b) Upon intracellular phosphate limitation, inositol pyrophosphate (IP7) levels increase. IP7 promotes Pho81-dependent inhibition of the Pho85–cyclin Pho80 complex. This inhibition results in dephosphorylation of Pho4, which then migrates to the nucleus where it activates transcription of the PHO and VTC genes. Inactivation of the Pho85 complex also dephosphorylates Cln3, which is then degraded by the proteasome leading to cell cycle arrest.
Paper: Nutrient sensing and signaling in the yeast Saccharomyces cerevisiae. Michaela Conrad, et al. FEMS Microbiol Rev. 2014 Mar;38(2):254-299. PMC4238866, F6
Pathway figure: Central role of Pho85 in phosphate regulation of the PHO pathway
